Complex: ITGB4-S1PR3 complex
Species: Homo sapiens
Database: CORUM
Description: The interaction of ITGB4 with either S1PR2 or S1PR3 significantly increased after treatment with sphingosine 1-phosphate (S1P) and hepatocyte growth factor (HGF) (PMID: 24851274).
Functions: sphingosine-1-phosphate receptor signaling pathway; G protein-coupled receptor signaling pathway; regulation of establishment of endothelial barrier
Cell line: pulmonary artery endothelial cells
Purification: coimmunoprecipitation; proximity ligation assay
Reference: PMID 24851274

Subunits (2):
- ITGB4 (integrin subunit beta 4): Integrin beta-4
- S1PR3 (sphingosine-1-phosphate receptor 3): Sphingosine 1-phosphate receptor 3
